Pathway figure: Postulated signaling pathway for MMF through binding to HCAR2
Paper: Fumarates modulate microglia activation through a novel HCAR2 signaling pathway and rescue synaptic dysregulation in inflamed CNS. Benedetta Parodi, et al. Acta Neuropathol. 2015;130(2):279-295. PMC4503882, F4
Text mining of the figure suggests these Homo sapiens genes: HCAR2, CAMKK2, NAMPT, SIRT1, IL1B
Text mining of the figure suggests these Mus musculus genes: Hcar2, Camkk2, Nampt, Sirt1, Il1b
